Enzyme: Transferred to 1.3.8.3
EC 1.3.99.21
Class: Oxidoreductases > Acting on the CH-CH group of donors > With unknown physiological acceptors

## Comment
Transferred entry: (R)-benzylsuccinyl-CoA dehydrogenase. Now EC 1.3.8.3, (R)-benzylsuccinyl-CoA dehydrogenase

## History
EC 1.3.99.21 created 2003 as EC 1.3.99.21, deleted 2012
